# RalGAP2
Type: complex
Organism: Homo sapiens
Identifier: SIGNOR-C469
Members: RALGAPA2, RALGAPB

Targets:
1. RalGAP2 (complex) down-regulates the activity of RALA as a guanine nucleotide exchange factor. PMID 21148297